PPP1R18: innate immunity interactions
Curated in InnateDB. Organism: Homo sapiens.

TRIM23 interacts with PPP1R18 (physical association). two hybrid, PMID 25416956